Acetylcysteine (part 22 of 23)
Homo sapiens, Comparative Toxicogenomics Database, MeSH D000111

- Acetylcysteine inhibits the reaction [[Antimycin A affects reactive oxygen species metabolic process] which results in increased abundance of Reactive Oxygen Species], in Adipose Tissue, Mesenchymal Stem Cells, Cells, Cultured, Intracellular Space (PMID 35430258)
- Acetylcysteine inhibits the reaction [[Arsenic affects reactive oxygen species metabolic process] which results in increased abundance of Reactive Oxygen Species], in Stomach, Cell Line, Tumor (PMID 31822296)
- Acetylcysteine inhibits the reaction [[Arsenic Trioxide affects reactive oxygen species metabolic process] which results in increased abundance of Reactive Oxygen Species], in Bronchi, Epithelial Cells, Cell Line (PMID 32683294)
- Acetylcysteine inhibits the reaction [[Arsenic Trioxide results in increased reactive oxygen species metabolic process] which results in increased abundance of Reactive Oxygen Species], in Pancreas, Cell Line, Tumor (PMID 36400307)
- Acetylcysteine inhibits the reaction [[arsenite affects reactive oxygen species metabolic process] which results in increased abundance of Reactive Oxygen Species], in Bronchi, Epithelial Cells, Cell Line, Intracellular Space (PMID 32030632)
- Acetylcysteine inhibits the reaction [[Artesunate affects reactive oxygen species metabolic process] which results in increased abundance of Reactive Oxygen Species], in Urinary Bladder, Cell Line, Tumor (PMID 33002460)
- Acetylcysteine inhibits the reaction [[Atorvastatin affects reactive oxygen species metabolic process] which results in increased abundance of Reactive Oxygen Species], in Hep G2 Cells (PMID 38484826)
- Acetylcysteine inhibits the reaction [[aumolertinib results in increased reactive oxygen species metabolic process] which results in increased abundance of Reactive Oxygen Species], in Lung, Cell Line, Tumor, Mitochondria (PMID 34219533)
- Acetylcysteine inhibits the reaction [[bisphenol A affects reactive oxygen species metabolic process] which results in increased abundance of Reactive Oxygen Species], in A549 Cells (PMID 33437163)
- Acetylcysteine inhibits the reaction [[bisphenol A affects reactive oxygen species metabolic process] which results in increased abundance of Reactive Oxygen Species], in Spleen, B-Lymphocytes, Cell Line (PMID 37257343)
- Acetylcysteine inhibits the reaction [[bisphenol A affects reactive oxygen species metabolic process] which results in increased abundance of Reactive Oxygen Species], in Insulin-Secreting Cells, Cell Line, Transformed (PMID 35563431)
- Acetylcysteine inhibits the reaction [[butein affects reactive oxygen species metabolic process] which results in increased abundance of Reactive Oxygen Species], in Bone and Bones, Cell Line, Tumor, Intracellular Space (PMID 35130734)
- Acetylcysteine inhibits the reaction [cadmium acetate results in increased reactive oxygen species metabolic process], in Nasal Septum, Cell Line, Tumor (PMID 21787718)
- Acetylcysteine inhibits the reaction [[[Cadmium Chloride results in increased abundance of Cadmium] which affects reactive oxygen species metabolic process] which results in increased abundance of Reactive Oxygen Species], in PC-3 Cells (PMID 34687772)
- Acetylcysteine inhibits the reaction [[[Cadmium Chloride results in increased abundance of Cadmium] which affects reactive oxygen species metabolic process] which results in increased abundance of Reactive Oxygen Species], in Neurons, Cell Line, Tumor, Intracellular Space (PMID 37300869)
- Acetylcysteine inhibits the reaction [[[Cadmium Chloride results in increased abundance of Cadmium] which affects reactive oxygen species metabolic process] which results in increased abundance of Reactive Oxygen Species], in Hep G2 Cells, Intracellular Space (PMID 37300854)
- Acetylcysteine inhibits the reaction [Cadmium Compounds results in increased reactive oxygen species metabolic process], in Esophagus, Cell Line, Tumor (PMID 25684395)
- Acetylcysteine inhibits the reaction [Cadmium results in increased reactive oxygen species metabolic process], in Blood, Leukocytes, Mononuclear (PMID 8123758)
- Acetylcysteine inhibits the reaction [Caffeine promotes the reaction [[Acetaminophen affects reactive oxygen species metabolic process] which results in increased abundance of Reactive Oxygen Species]], in Fetus, Cell Line, Transformed (PMID 33971260)
- Acetylcysteine inhibits the reaction [[captax affects reactive oxygen species metabolic process] which results in increased abundance of Reactive Oxygen Species], in Ureter, Cell Line, Intracellular Space (PMID 35279910)
- Acetylcysteine inhibits the reaction [chloropicrin results in increased reactive oxygen species metabolic process], in Lung, Epithelial Cells, Cell Line, Tumor (PMID 24548678)
- Acetylcysteine inhibits the reaction [[Cisplatin affects reactive oxygen species metabolic process] which results in increased abundance of Reactive Oxygen Species], in Mesangial Cells, Cells, Cultured, Intracellular Space (PMID 29962303)
- Acetylcysteine inhibits the reaction [[Coal Ash affects reactive oxygen species metabolic process] which results in increased abundance of Reactive Oxygen Species], in Bronchi, Epithelial Cells, Cell Line, Transformed (PMID 21626191)
- Acetylcysteine inhibits the reaction [[Colforsin affects reactive oxygen species metabolic process] which results in increased abundance of Reactive Oxygen Species], in Blood, Cell Line, Tumor (PMID 38042493)
- Acetylcysteine inhibits the reaction [[crocin affects reactive oxygen species metabolic process] which results in increased abundance of Reactive Oxygen Species], in Thyroid Gland, Cell Line, Tumor, Intracellular Space (PMID 35085590)
- Acetylcysteine inhibits the reaction [[cypermethrin affects reactive oxygen species metabolic process] which results in increased abundance of Reactive Oxygen Species], in HL-60 Cells (PMID 29945211)
- Acetylcysteine inhibits the reaction [[Daunorubicin affects reactive oxygen species metabolic process] which results in increased abundance of Reactive Oxygen Species], in K562 Cells (PMID 34963561)
- Acetylcysteine inhibits the reaction [[DDT affects reactive oxygen species metabolic process] which results in increased abundance of Reactive Oxygen Species], in HCT116 Cells (PMID 31724279)
- Acetylcysteine inhibits the reaction [[DDT affects reactive oxygen species metabolic process] which results in increased abundance of Reactive Oxygen Species], in Colon, Cell Line, Tumor (PMID 31724279)
- Acetylcysteine inhibits the reaction [DDT results in increased reactive oxygen species metabolic process], in Hep G2 Cells (PMID 24820114)
- Acetylcysteine inhibits the reaction [DDT results in increased reactive oxygen species metabolic process], in Colon, Cell Line, Tumor (PMID 24968063)
- Acetylcysteine inhibits the reaction [diallyl trisulfide results in increased reactive oxygen species metabolic process], in Stomach, Cell Line, Tumor (PMID 24489685)
- Acetylcysteine inhibits the reaction [[diallyl trisulfide results in increased reactive oxygen species metabolic process] which results in increased abundance of Reactive Oxygen Species], in A549 Cells (PMID 38821455)
- Acetylcysteine inhibits the reaction [[diallyl trisulfide results in increased reactive oxygen species metabolic process] which results in increased abundance of Reactive Oxygen Species], in Lung, Cell Line, Tumor (PMID 38821455)
- Acetylcysteine inhibits the reaction [[Diethylhexyl Phthalate results in increased reactive oxygen species metabolic process] which results in increased abundance of Reactive Oxygen Species], in HeLa Cells (PMID 33526986)
- Acetylcysteine inhibits the reaction [[di-n-propyldithiocarbamate affects reactive oxygen species metabolic process] which results in increased abundance of Reactive Oxygen Species], in Stomach, Cell Line, Tumor (PMID 32687844)
- Acetylcysteine inhibits the reaction [[discretamine affects reactive oxygen species metabolic process] which results in increased abundance of Reactive Oxygen Species], in Colon, Cell Line, Tumor (PMID 32590070)
- Acetylcysteine inhibits the reaction [[discretamine affects reactive oxygen species metabolic process] which results in increased abundance of Reactive Oxygen Species], in HT29 Cells (PMID 32590070)
- Acetylcysteine inhibits the reaction [[dorsomorphin affects reactive oxygen species metabolic process] which results in increased abundance of Reactive Oxygen Species], in U937 Cells, Intracellular Space (PMID 31900833)
- Acetylcysteine inhibits the reaction [Doxorubicin results in increased reactive oxygen species metabolic process], in MCF-7 Cells (PMID 22927544)
- Acetylcysteine inhibits the reaction [Edaravone analog results in increased reactive oxygen species metabolic process], in Esophagus, Cell Line, Tumor (PMID 25684395)
- Acetylcysteine inhibits the reaction [[Endosulfan affects reactive oxygen species metabolic process] which results in increased abundance of Reactive Oxygen Species], in Human Umbilical Vein Endothelial Cells, Intracellular Space (PMID 32044604)
- Acetylcysteine inhibits the reaction [Ethacrynic Acid results in increased reactive oxygen species metabolic process], in HCT116 Cells (PMID 25817893)
- Acetylcysteine inhibits the reaction [[farrerol affects reactive oxygen species metabolic process] which results in increased abundance of Reactive Oxygen Species], in Lung, Cell Line, Tumor, Intracellular Space (PMID 35833306)
- Acetylcysteine inhibits the reaction [[farrerol affects reactive oxygen species metabolic process] which results in increased abundance of Reactive Oxygen Species], in A549 Cells, Intracellular Space (PMID 35833306)
- Acetylcysteine inhibits the reaction [[fosbretabulin analog affects reactive oxygen species metabolic process] which results in increased abundance of Reactive Oxygen Species], in A549 Cells (PMID 35122754)
- Acetylcysteine inhibits the reaction [ganoderic acid T analog results in increased reactive oxygen species metabolic process], in HeLa Cells (PMID 26282491)
- Acetylcysteine inhibits the reaction [geldanamycin results in increased reactive oxygen species metabolic process], in K562 Cells (PMID 24998639)
- Acetylcysteine inhibits the reaction [gingerol results in increased reactive oxygen species metabolic process], in Neuroglia, Cell Line, Tumor (PMID 25034532)
- Acetylcysteine inhibits the reaction [[Glycochenodeoxycholic Acid affects reactive oxygen species metabolic process] which results in increased abundance of Reactive Oxygen Species], in Liver, Cell Line (PMID 32439580)
- Acetylcysteine inhibits the reaction [[Glyphosate affects reactive oxygen species metabolic process] which results in increased abundance of Reactive Oxygen Species], in Neurons, Cell Line, Tumor (PMID 31874349)
- Acetylcysteine inhibits the reaction [[Glyphosate affects reactive oxygen species metabolic process] which results in increased abundance of Reactive Oxygen Species], in Kidney Tubules, Proximal, Cell Line (PMID 30907447)
- Acetylcysteine inhibits the reaction [[Gold analog co-treated with Platinum] results in increased reactive oxygen species metabolic process], in MCF-7 Cells (PMID 25846798)
- Acetylcysteine inhibits the reaction [[Graphite analog co-treated with Tetradecanoylphorbol Acetate] results in increased reactive oxygen species metabolic process], in Monocytes, Cell Line (PMID 25446327)
- Acetylcysteine inhibits the reaction [[Hemocyanins affects reactive oxygen species metabolic process] which results in increased abundance of Reactive Oxygen Species], in HeLa Cells (PMID 33630204)
- Acetylcysteine inhibits the reaction [[Hydrogen Peroxide affects reactive oxygen species metabolic process] which results in increased abundance of Reactive Oxygen Species], in Retinal Ganglion Cells, Cell Line, Transformed, Intracellular Space (PMID 32980322)
- Acetylcysteine inhibits the reaction [[Hydrogen Peroxide affects reactive oxygen species metabolic process] which results in increased abundance of Reactive Oxygen Species], in Human Umbilical Vein Endothelial Cells (PMID 33131013)
- Acetylcysteine inhibits the reaction [[Hydrogen Peroxide affects reactive oxygen species metabolic process] which results in increased abundance of Reactive Oxygen Species], in HEK293 Cells (PMID 33360347)
- Acetylcysteine inhibits the reaction [[Hydrogen Peroxide affects reactive oxygen species metabolic process] which results in increased abundance of Reactive Oxygen Species], in Ureter, Cell Line, Intracellular Space (PMID 35279910)
- Acetylcysteine inhibits the reaction [[Hydrogen Peroxide affects reactive oxygen species metabolic process] which results in increased abundance of Reactive Oxygen Species], in Blood, Cell Line, Tumor (PMID 38042493)
- Acetylcysteine inhibits the reaction [[hydroquinone affects reactive oxygen species metabolic process] which results in increased abundance of Reactive Oxygen Species], in K562 Cells, Intracellular Space (PMID 24709103)
- Acetylcysteine inhibits the reaction [[hydroquinone affects reactive oxygen species metabolic process] which results in increased abundance of Reactive Oxygen Species], in HEK293 Cells (PMID 23940045)
- Acetylcysteine inhibits the reaction [[[hydroquinone co-treated with WEHI-539] affects reactive oxygen species metabolic process] which results in increased abundance of Reactive Oxygen Species], in U937 Cells (PMID 35561756)
- Acetylcysteine inhibits the reaction [[Imatinib Mesylate affects reactive oxygen species metabolic process] which results in increased abundance of Reactive Oxygen Species], in Hep G2 Cells (PMID 35190838)
- Acetylcysteine inhibits the reaction [[indole-3-carbinol affects reactive oxygen species metabolic process] which results in increased abundance of Reactive Oxygen Species], in Lung, Cell Line, Tumor (PMID 33118390)
- Acetylcysteine inhibits the reaction [[indole-3-carbinol results in increased reactive oxygen species metabolic process] which results in increased abundance of Reactive Oxygen Species], in Colon, Cell Line, Tumor, Intracellular Space (PMID 34085558)
- Acetylcysteine inhibits the reaction [[isoliensinine affects reactive oxygen species metabolic process] which results in increased abundance of Reactive Oxygen Species], in Breast, Cell Line, Tumor (PMID 26219228)
- Acetylcysteine inhibits the reaction [isoliensinine promotes the reaction [[Cisplatin affects reactive oxygen species metabolic process] which results in increased abundance of Reactive Oxygen Species]], in Intestine, Large, Cell Line, Tumor, Intracellular Space (PMID 31255669)
- Acetylcysteine inhibits the reaction [JAI-51 results in increased reactive oxygen species metabolic process], in Brain, Cell Line, Tumor (PMID 24134853)
- Acetylcysteine inhibits the reaction [[lactucin results in increased reactive oxygen species metabolic process] which results in increased abundance of Reactive Oxygen Species], in Kidney, Cell Line, Tumor, Intracellular Space (PMID 34302634)
- Acetylcysteine inhibits the reaction [Lipopolysaccharides promotes the reaction [[Acrolein affects reactive oxygen species metabolic process] which results in increased abundance of Reactive Oxygen Species]], in Human Umbilical Vein Endothelial Cells, Intracellular Space (PMID 36055550)
- Acetylcysteine inhibits the reaction [Lipopolysaccharides results in increased reactive oxygen species metabolic process], in Dermis, Fibroblasts, Cell Line (PMID 24967690)
- Acetylcysteine inhibits the reaction [LL202 flavonoid results in increased reactive oxygen species metabolic process], in MCF-7 Cells (PMID 24752227)
- Acetylcysteine inhibits the reaction [[mephedrone affects reactive oxygen species metabolic process] which results in increased abundance of Reactive Oxygen Species], in Neurons, Cell Line, Tumor, Intracellular Space (PMID 32382956)
- Acetylcysteine inhibits the reaction [[naringin results in increased reactive oxygen species metabolic process] which results in increased abundance of Reactive Oxygen Species], in Epithelial Cells, Cell Line, Tumor, Intracellular Space (PMID 39056589)
- Acetylcysteine inhibits the reaction [neferine promotes the reaction [[Cisplatin affects reactive oxygen species metabolic process] which results in increased abundance of Reactive Oxygen Species]], in Intestine, Large, Cell Line, Tumor, Intracellular Space (PMID 31255669)
- Acetylcysteine inhibits the reaction [[[nickel chloride results in increased abundance of Nickel] which affects reactive oxygen species metabolic process] which results in increased abundance of Reactive Oxygen Species], in Bronchi, Epithelial Cells, Cell Line, Intracellular Space (PMID 31943712)
- Acetylcysteine inhibits the reaction [[Nicotine affects reactive oxygen species metabolic process] which results in increased abundance of Reactive Oxygen Species], in Hep G2 Cells (PMID 34171359)
- Acetylcysteine inhibits the reaction [[Nicotine affects reactive oxygen species metabolic process] which results in increased abundance of Reactive Oxygen Species], in Stomach, Cell Line, Tumor (PMID 34890707)
- Acetylcysteine inhibits the reaction [[oxophenylarsine results in increased reactive oxygen species metabolic process] which results in increased abundance of Reactive Oxygen Species], in HaCaT Cells (PMID 38865859)
- Acetylcysteine inhibits the reaction [[Oxygen deficiency affects reactive oxygen species metabolic process] which results in increased abundance of Reactive Oxygen Species], in Human Umbilical Vein Endothelial Cells, Intracellular Space (PMID 26906511)
- Acetylcysteine inhibits the reaction [[Paraquat affects reactive oxygen species metabolic process] which results in increased abundance of Reactive Oxygen Species], in A549 Cells (PMID 33592258)
- Acetylcysteine inhibits the reaction [[Particulate Matter affects reactive oxygen species metabolic process] which results in increased abundance of Reactive Oxygen Species], in Embryonic Stem Cells, Cell Line, Intracellular Space (PMID 32745510)
- Acetylcysteine inhibits the reaction [Particulate Matter analog results in increased reactive oxygen species metabolic process], in Bronchi, Epithelial Cells, Cell Line (PMID 12730081)
- Acetylcysteine inhibits the reaction [Particulate Matter results in increased reactive oxygen species metabolic process], in Pulmonary Alveoli, Epithelial Cells, Cell Line (PMID 17449795)
- Acetylcysteine inhibits the reaction [Particulate Matter results in increased reactive oxygen species metabolic process], in Lung, Epithelial Cells, Cell Line, Tumor (PMID 16076765)
- Acetylcysteine inhibits the reaction [[phytosphingosine affects reactive oxygen species metabolic process] which results in increased abundance of Reactive Oxygen Species], in A549 Cells, Intracellular Space (PMID 37956922)
- Acetylcysteine inhibits the reaction [[piperlongumine affects reactive oxygen species metabolic process] which results in increased abundance of Reactive Oxygen Species], in Esophagus, Cell Line, Tumor (PMID 38242274)
- Acetylcysteine inhibits the reaction [polyhexamethyleneguanidine results in increased reactive oxygen species metabolic process], in Lung, Epithelial Cells, Cell Line, Tumor (PMID 24583197)
- Acetylcysteine inhibits the reaction [[remdesivir affects reactive oxygen species metabolic process] which results in increased abundance of Reactive Oxygen Species], in Ovary, Cell Line, Tumor, Intracellular Space (PMID 35417658)
- Acetylcysteine inhibits the reaction [[Rotenone affects reactive oxygen species metabolic process] which results in increased abundance of Reactive Oxygen Species], in Placenta, Cell Line, Tumor, Trophoblasts, Intracellular Space (PMID 32092105)
- Acetylcysteine inhibits the reaction [[saikosaponin D affects reactive oxygen species metabolic process] which results in increased abundance of Reactive Oxygen Species], in A549 Cells, Intracellular Space (PMID 37393521)
- Acetylcysteine inhibits the reaction [[saikosaponin D affects reactive oxygen species metabolic process] which results in increased abundance of Reactive Oxygen Species], in Lung, Epithelial Cells, Cell Line, Tumor, Intracellular Space (PMID 37393521)
- Acetylcysteine inhibits the reaction [salicyl hydrazide analog results in increased reactive oxygen species metabolic process], in Esophagus, Cell Line, Tumor (PMID 25684395)
- Acetylcysteine inhibits the reaction [[semilicoisoflavone B results in increased reactive oxygen species metabolic process] which results in increased abundance of Reactive Oxygen Species], in Mouth, Cell Line, Tumor (PMID 36901935)
- Acetylcysteine inhibits the reaction [Silver analog results in increased reactive oxygen species metabolic process], in Umbilicus, Endothelial Cells, Cell Line, Tumor (PMID 24463055)
- Acetylcysteine inhibits the reaction [[sodium arsenite affects reactive oxygen species metabolic process] which results in increased abundance of Reactive Oxygen Species], in Liver, Cell Line, Intracellular Space (PMID 32506763)
- Acetylcysteine inhibits the reaction [[sodium arsenite affects reactive oxygen species metabolic process] which results in increased abundance of Reactive Oxygen Species], in HaCaT Cells, Intracellular Space (PMID 31004932)
- Acetylcysteine inhibits the reaction [[sodium arsenite affects reactive oxygen species metabolic process] which results in increased abundance of Reactive Oxygen Species], in HEK293 Cells (PMID 33360347)
- Acetylcysteine inhibits the reaction [[sodium arsenite affects reactive oxygen species metabolic process] which results in increased abundance of Reactive Oxygen Species], in Lung, Cell Line, Tumor (PMID 34861471)
- Acetylcysteine inhibits the reaction [sodium arsenite results in increased reactive oxygen species metabolic process], in Urothelium, Cell Line (PMID 24570342)
- Acetylcysteine inhibits the reaction [Sodium Fluoride affects reactive oxygen species metabolic process], in Brain, Neurons, Cell Line, Tumor (PMID 21786382)
- Acetylcysteine inhibits the reaction [[Soot affects reactive oxygen species metabolic process] which results in increased abundance of Reactive Oxygen Species], in Bronchi, Epithelial Cells, Cell Line, Transformed (PMID 21626191)
- Acetylcysteine inhibits the reaction [surfactin peptide results in increased reactive oxygen species metabolic process], in Osteoblasts, Cell Line, Tumor (PMID 34850538)
- Acetylcysteine inhibits the reaction [[surfactin peptide results in increased reactive oxygen species metabolic process] which results in increased abundance of Reactive Oxygen Species], in Osteoblasts, Cell Line, Tumor (PMID 34850538)
- Acetylcysteine inhibits the reaction [[tert-Butylhydroperoxide affects reactive oxygen species metabolic process] which results in increased abundance of Reactive Oxygen Species], in HaCaT Cells (PMID 31518892)
- Acetylcysteine inhibits the reaction [thymoquinone affects reactive oxygen species metabolic process], in Keratinocytes, Cell Line (PMID 24355171)
- Acetylcysteine inhibits the reaction [[thymoquinone affects reactive oxygen species metabolic process] which results in increased abundance of Reactive Oxygen Species], in Melanocytes, Cell Line, Tumor, Intracellular Space (PMID 34627931)
- Acetylcysteine inhibits the reaction [Tobacco Smoke Pollution analog results in increased reactive oxygen species metabolic process], in Retina, Epithelial Cells, Cell Line (PMID 25568320)
- Acetylcysteine inhibits the reaction [[toxoflavin results in increased reactive oxygen species metabolic process] which results in increased abundance of Reactive Oxygen Species] (PMID 35840659)
- Acetylcysteine inhibits the reaction [[Trabectedin affects reactive oxygen species metabolic process] which results in increased abundance of Reactive Oxygen Species], in A549 Cells (PMID 36396105)
- Acetylcysteine inhibits the reaction [[[Tretinoin co-treated with Arsenic Trioxide] results in increased reactive oxygen species metabolic process] which results in increased abundance of Reactive Oxygen Species], in Blood, Cell Line, Tumor (PMID 37446117)
- Acetylcysteine inhibits the reaction [[Trichloroethylene affects reactive oxygen species metabolic process] which results in increased abundance of Reactive Oxygen Species], in Hepatocytes, Cells, Cultured (PMID 29722447)
- Acetylcysteine inhibits the reaction [[triflumuron affects reactive oxygen species metabolic process] which results in increased abundance of Reactive Oxygen Species], in HCT116 Cells (PMID 32312157)
- Acetylcysteine inhibits the reaction [[tri-o-cresyl phosphate affects reactive oxygen species metabolic process] which results in increased abundance of Reactive Oxygen Species], in Neurons, Cell Line, Tumor (PMID 33617914)
- Acetylcysteine inhibits the reaction [[tris(1,3-dichloro-2-propyl)phosphate affects reactive oxygen species metabolic process] which results in increased abundance of Reactive Oxygen Species], in Neurons, Cell Line, Tumor (PMID 28025121)
- Acetylcysteine inhibits the reaction [[tubocapsenolide A affects reactive oxygen species metabolic process] which results in increased abundance of Reactive Oxygen Species], in Breast, Cell Line, Tumor, Intracellular Space (PMID 18442981)
- Acetylcysteine inhibits the reaction [Ursolic Acid results in increased reactive oxygen species metabolic process], in Brain, Cell Line, Tumor (PMID 24802810)
- Acetylcysteine inhibits the reaction [[Valproic Acid affects reactive oxygen species metabolic process] which results in increased abundance of Reactive Oxygen Species], in Hepatocytes, Cell Line (PMID 33007364)
- Acetylcysteine inhibits the reaction [Vehicle Emissions analog results in increased reactive oxygen species metabolic process], in Bronchi, Epithelial Cells, Cell Line (PMID 12730081)
- Acetylcysteine inhibits the reaction [Vehicle Emissions results in increased reactive oxygen species metabolic process], in Pulmonary Alveoli, Epithelial Cells, Cell Line (PMID 17449795)
- Acetylcysteine inhibits the reaction [Vehicle Emissions results in increased reactive oxygen species metabolic process], in Lung, Epithelial Cells, Cell Line, Tumor (PMID 16076765)
- Acetylcysteine inhibits the reaction [[WEHI-539 affects reactive oxygen species metabolic process] which results in increased abundance of Reactive Oxygen Species], in U937 Cells (PMID 35561756)
- Acetylcysteine inhibits the reaction [[wogonin affects reactive oxygen species metabolic process] which results in increased abundance of Reactive Oxygen Species], in Breast, Cell Line, Tumor (PMID 32671444)
- Acetylcysteine inhibits the reaction [[WZ35 compound affects reactive oxygen species metabolic process] which results in increased abundance of Reactive Oxygen Species], in Stomach, Cell Line, Tumor, Intracellular Space (PMID 31958483)
- Acetylcysteine inhibits the reaction [Zearalenone affects reactive oxygen species metabolic process], in Bone Marrow, Cell Line, Tumor (PMID 24412706)
- Acetylcysteine results in increased reactive oxygen species metabolic process, in Kidney, Epithelial Cells, Cell Line, Tumor (PMID 30004155)
- Acetylcysteine results in increased reactive oxygen species metabolic process, in Liver, Hepatocytes, Cell Line, Tumor (PMID 32942007)
- Acetylcysteine results in increased reactive oxygen species metabolic process, in Turbinates, Nasal Mucosa, Epithelial Cells, Cells, Cultured (PMID 32687961)
- Acetylcysteine results in increased reactive oxygen species metabolic process, in A549 Cells (PMID 33772346, 35689653)
- Acetylcysteine results in increased reactive oxygen species metabolic process, in Precursor Cells, B-Lymphoid, Cell Line, Tumor (PMID 32023790)
- [Acetylcysteine results in increased reactive oxygen species metabolic process] inhibits the reaction [1,4-cyclohexanedimethanol results in increased abundance of Reactive Oxygen Species], in Precursor Cells, B-Lymphoid, Cell Line, Tumor (PMID 32023790)
- [Acetylcysteine results in increased reactive oxygen species metabolic process] inhibits the reaction [bisphenol A results in increased abundance of Reactive Oxygen Species], in Precursor Cells, B-Lymphoid, Cell Line, Tumor (PMID 32023790)
- [Acetylcysteine results in increased reactive oxygen species metabolic process] inhibits the reaction [bisphenol F results in increased abundance of Reactive Oxygen Species], in Precursor Cells, B-Lymphoid, Cell Line, Tumor (PMID 32023790)
- [Acetylcysteine results in increased reactive oxygen species metabolic process] inhibits the reaction [bisphenol S results in increased abundance of Reactive Oxygen Species], in Precursor Cells, B-Lymphoid, Cell Line, Tumor (PMID 32023790)
- [Acetylcysteine results in increased reactive oxygen species metabolic process] inhibits the reaction [dimethyl 4-phthalate results in increased abundance of Reactive Oxygen Species], in Precursor Cells, B-Lymphoid, Cell Line, Tumor (PMID 32023790)
- [Acetylcysteine results in increased reactive oxygen species metabolic process] inhibits the reaction [Soot results in increased abundance of Reactive Oxygen Species], in A549 Cells (PMID 33772346)
- [Acetylcysteine results in increased reactive oxygen species metabolic process] inhibits the reaction [terephthalic acid results in increased abundance of Reactive Oxygen Species], in Precursor Cells, B-Lymphoid, Cell Line, Tumor (PMID 32023790)
